HRNR (Homo sapiens): relations recorded in Comparative Toxicogenomics Database
This database curates links between chemicals and genes. Its gene-to-gene pairs are inferred by rule, often only because both genes are linked to the same chemical, so the cited papers may not show a direct effect.

HRNR has its expression controlled by IL13; IL4.
HRNR has its state changed by ABCB1 [PMID 23896426, 25728017]; ABCG2 [PMID 23896426, 37660740]; ALAD [PMID 16341691, 19515364, 20510440, 23896426, 30025905, 30081045]; ALDH2 [PMID 23896426, 28212632]; BACH1 [PMID 23896426, 36096218]; CA1 [PMID 23720494, 23896426]; EGF [PMID 1502195, 23896426]; ESR1 [PMID 23896426, 31689473]; GCLC [PMID 23896426]; GCLM [PMID 23896426, 25728017]; GSTT1 [PMID 23896426, 25728017]; HECTD4 [PMID 23896426, 28212632]; HSPA1B [PMID 16513158, 23896426]; IFNA1 [PMID 16005709, 23896426]; IFNA13 [PMID 16005709, 23896426]; IFNG [PMID 19306086, 23896426]; IL1A [PMID 1502195, 9278552, 23896426]; IL1B [PMID 1502195, 23896426]; IL6 [PMID 16513158, 20471814, 21333594, 23896426]; LEP [PMID 10965932, 23896426]; MCOLN1 [PMID 20864526, 23896426]; MIR182 [PMID 22045813, 23896426]; MIR183 [PMID 22045813, 23896426]; MIR96 [PMID 22045813, 23896426]; MT1A [PMID 22995156, 23896426].
HRNR has its state changed by MT2A [PMID 20303360, 21328412, 22005883, 23896426]; MYL2 [PMID 23896426, 28212632]; NBDY [PMID 23720494, 23896426]; NGB [PMID 19154338, 23896426]; OGA; PPCDC [PMID 23720494, 23896426]; PSEN1 [PMID 21239495, 23896426]; SLC11A2 [PMID 12388109, 19306086, 22562489, 23896426, 25483413, 28904291]; SLC30A1 [PMID 18615482, 23896426]; SLC30A2 [PMID 17065149, 17126599, 17349999, 19494234, 19496757, 23896426]; SLC30A3 [PMID 17349999, 23896426]; SLC30A5 [PMID 17234632, 23896426]; SLC30A8 [PMID 16984975, 23896426]; SLC39A1 [PMID 11301334, 12888280, 14525987, 15322118, 17126599, 23896426 and 1 more]; SLC39A14 [PMID 23896426, 28904291]; SLC39A4 [PMID 12801924, 14709598, 15322118, 17126599, 17202136, 23896426]; SLC39A6 [PMID 12839489, 17126599, 18272141, 23896426]; SLC39A8 [PMID 18390834, 22345571, 23896426, 26102734, 34822840]; SLC47A1 [PMID 23896426, 27871888]; SLC47A2 [PMID 23896426, 27871888]; SLC4A7 [PMID 17687451, 23896426]; SLC8A1 [PMID 10329968, 23896426]; STIM1 [PMID 23896426, 24953315]; TNF [PMID 7532385, 16513158, 19306086, 22345571, 23896426]; TRPC1 [PMID 23896426, 24953315].
HRNR has its state changed by TRPM7 [PMID 23896426, 30770447, 32080757]; TRPV5 [PMID 23896426, 23968883]; TRPV6 [PMID 21146870, 23896426, 23968883]; VDR [PMID 19515364, 20692022, 23433214, 23896426].
HRNR is affected by 2,3,7,8-tetrachlorodibenzodioxine [PMID 21835898, 23152189]; Lactic Acid [PMID 30851411]; Zinc deficiency; benzo[a]pyrene [PMID 27901495]; cadmium atom; cisplatin [PMID 27392435]; enzyme inhibitor [PMID 23301498]; ivermectin [PMID 32959892]; lead(0); nickel atom; potassium dichromate [PMID 23718831].